Cabin1 (MGI:MGI:1298375)
Organism: Mus musculus
Type: Gene Ontology causal activity model

Annotated activities:
- Cabin1 acts causally upstream of or within signal transduction [PMID 9655484]
- Cabin1 has protein phosphatase inhibitor activity [PMID 9655484]
Other statements:
- Cabin1 (located in nucleus) [PMID 9655484]